MNXR201549: reaction in the MetaNetX namespace

Reaction: an L-alpha-amino acid [side 1] + L-kynurenine [side 2] = an L-alpha-amino acid [side 2] + L-kynurenine [side 1]
Mass and charge balanced. Transport between compartments.
Compounds:
- an L-alpha-amino acid (MNXM381; chebi:59869), C2H4NO2*, charge 0, SMILES [*][C@H]([NH3+])C(=O)[O-]
- L-kynurenine (MNXM733142; chebi:57959), C10H12N2O3, charge 0, SMILES NC1=CC=CC=C1C(=O)C[C@H]([NH3+])C(=O)[O-]

The same reaction in each source database:
- Rhea 71191: an L-alpha-amino acid(in) + L-kynurenine(out) = an L-alpha-amino acid(out) + L-kynurenine(in)
